Cct8 (MGI:MGI:107183)
GO-CAM causal activity model. Organism: Mus musculus.

Annotated activities:
- Cct8 acts causally upstream of or within binding of sperm to zona pellucida [direct assay: PMID 21880732]
Other statements:
- Cct8 (located in cell body (part of sperm)) [direct assay: PMID 21880732]
- Cct8 (located in centrosome) [sequence orthology: GO_REF:0000008]
- Cct8 (part of chaperonin-containing T-complex) [direct assay: PMID 7890169]
- Cct8 (part of zona pellucida receptor complex) [direct assay: PMID 21880732]